Reaction: 3 Oxodecanoyl acyl carrier protein + Acyl carrier Protein + CO2 = Malonyl acyl carrier protein + Octanoyl acyl carrier protein
Not balanced or not checked.

The same reaction in each source database:
- BiGG: CO2 CO2 + 3 Oxodecanoyl acyl carrier protein + Acyl carrier Protein = H+ + Malonyl acyl carrier protein + Octanoyl acyl carrier protein

Names: Octanoyl acyl carrier proteinmalonyl acyl carrier protein C acyltransferase decarboxylating

Source identifiers: BiGG MCMAT4
MetaNetX MNXR159563
